# UCHL3 (ubiquitin C-terminal hydrolase L3)

Organism: Homo sapiens
Source: PhosphoSitePlus regulatory sites

Modified sites with a known effect (1):
- S75 phosphorylation: EEEEKIKsQGQDVTS | domain Peptidase_C12 | function: molecular association, regulation; enzymatic activity, induced | process: DNA repair, induced | protein binding: ubiquitin (induced) | note: RAD51 focus formation, HR, and radiosensitivity | PMID 27941124; 36142702

Protein type: EC 3.4.19.12; Protease; Ubiquitin conjugating system
UniProt: P15374
